Kinetic measurements of one enzymatic reaction
Stenotrophomonas maltophilia: enzyme (EC 4.2.2.26).
  - forward direction; rate law Michaelis-Menten; recombinant; pH 8.5, 25 °C; kcat 34.8 s^-1, concentration(unknown compound) 0.01 mg/ml, concentration((Alginate)n) 0.0078 to 4 mg/ml, kcat/Km((Alginate)n) 5.22e+04 M^-1 s^-1, Km((Alginate)n) 0.00067 M

Reaction: (Alginate)n <-> 4-Deoxy-alpha-L-erythro-hex-4-enopyranuronate monosaccharide + (Alginate)n-1 (SABIO-RK)